Regulon: HutC regulon
Organism: Ralstonia pickettii 12J
Source: RegPrecise 3
Regulator type: Transcription factor
Size: 7 genes in 3 operons
Method: comparative genomics reconstruction; positions are relative to the first gene's start codon
Biological process: Histidine utilization
Effector: cis-Urocanic acid
Regulator family: GntR/Others
Regulator locus tag: Rpic_2882
Regulog: HutC - Ralstonia

Regulated operons:
Operon hisT-COG2814 (AraJ)
  Site: CATGATGTATATACAACAAC at -126 (score 5.5)
  hisT (Rpic_0834): Histidine transport protein (permease)
  COG2814 (AraJ) (Rpic_0835): Putative histidine permease, major facilitator superfamily
Operon hutU-hutH-hutG2-hutI
  Site: TAAGTTGTATATACAACATA at -60 (score 6.1)
  hutU (Rpic_2881): Urocanate hydratase (EC 4.2.1.49)
  hutH (Rpic_2880): Histidine ammonia-lyase (EC 4.3.1.3)
  hutG2 (Rpic_2879): Formiminoglutamase (EC 3.5.3.8)
  hutI (Rpic_2878): Imidazolonepropionase (EC 3.5.2.7)
Operon hutC
  Site: TATGTTGTATATACAACTTA at -114 (score 6.1)
  hutC (Rpic_2882): Histidine utilization repressor, GntR family
